MNXR146894: ATP:nucleoside-diphosphate phosphotransferase

Reaction: ATP + NDP = ADP + NTP
Not balanced or not checked.
Compounds:
- ATP (MNXM3; chebi:30616), C10H12N5O13P3, charge -4, SMILES NC1=NC=NC2=C1N=CN2[C@@H]1O[C@H](COP(=O)([O-])OP(=O)([O-])OP(=O)([O-])[O-])[C@@H](O)[C@H]1O
- NDP (MNXM735704; seedM:cpd00354), C5H9O10P2*, charge -2, SMILES [*][C@@H]1O[C@H](COP(=O)([O-])OP(=O)([O-])O)[C@@H](O)[C@H]1O
- ADP (MNXM40333; chebi:456216), C10H12N5O10P2, charge -3, SMILES NC1=NC=NC2=C1N=CN2[C@@H]1O[C@H](COP(=O)([O-])OP(=O)([O-])[O-])[C@@H](O)[C@H]1O
- NTP (MNXM729018; seedM:cpd00173), C5H9O13P3*, charge -3, SMILES [*][C@@H]1O[C@H](COP(=O)([O-])OP(=O)([O-])OP(=O)([O-])O)[C@@H](O)[C@H]1O
EC numbers: 2.7.4.6 (nucleoside-diphosphate kinase)

The same reaction in each source database:
- ModelSEED rxn00238 (ATP:nucleoside-diphosphate phosphotransferase; R00331): ATP + NDP = ADP + NTP
